Met-tRNA(Met)
Type: chemical
Organism: Homo sapiens
Identifier: CHEBI:16635

Targets:
1. Met-tRNA(Met) (chemical) is a component of Ternary_GTP_eIF2_tRNA_complex (complex). PMID 32955564